DYNC2I2: pathway-derived functional interactions
Reactome functional interaction network. Organism: Homo sapiens.

- DYNC2I2 is acted on by [expression control] E2F4.
- DYNC2I2 is functionally linked, without direction, to [same complex, shared input] CLUAP1, IFT122, IFT140, IFT172, IFT20, IFT22, IFT25, IFT27, IFT43, IFT46, IFT52, IFT56, IFT57, IFT70B, IFT74, IFT80, IFT81, IFT88, KIF3A, KIF3B, KIF3C, KIFAP3, TRAF3IP1, TTC21B, WDR19, WDR35.
- DYNC2I2 is functionally linked, without direction, to [same complex] DYNC2H1, DYNC2I1, DYNC2LI1, DYNLL1, DYNLL2, DYNLRB1, DYNLRB2.